Reaction: Retinoate + [Reduced NADPH---hemoprotein reductase] + Oxygen <=> all-trans-18-Hydroxyretinoic acid + [Oxidized NADPH---hemoprotein reductase] + H2O
KEGG reaction R08390

## Equation
Retinoate + [Reduced NADPH---hemoprotein reductase] + Oxygen <=> all-trans-18-Hydroxyretinoic acid + [Oxidized NADPH---hemoprotein reductase] + H2O

## Compounds
H2O (C00001, H2O)
Oxygen (C00007, O2)
Retinoate (C00777, C20H28O2)
[Reduced NADPH---hemoprotein reductase] (C03024)
[Oxidized NADPH---hemoprotein reductase] (C03161)
all-trans-18-Hydroxyretinoic acid (C16679, C20H28O3)

## Substrate-product pairs
Retinoate / all-trans-18-Hydroxyretinoic acid (RC00724)

## Pathways
Retinol metabolism (map00830)

## Enzymes
unspecific monooxygenase (EC 1.14.14.1)
(EC 1.14.14.-)

## Orthologs
cytochrome P450 family 1 subfamily A1 (CYP1A1, K07408): human CYP1A1
cytochrome P450 family 2 subfamily A (CYP2A, K07411): human CYP2A6, CYP2A7, CYP2A13
cytochrome P450 family 2 subfamily B (CYP2B, K07412): human CYP2B6
cytochrome P450 family 2 subfamily C (CYP2C, K07413): human CYP2C19, CYP2C8, CYP2C9, CYP2C18
cytochrome P450 family 3 subfamily A (CYP3A, K07424): human CYP3A7, CYP3A4, CYP3A5, CYP3A43
long-chain fatty acid omega-monooxygenase (CYP4A, K07425): human CYP4A11, CYP4A22
cytochrome P450 family 26 subfamily A (CYP26A, K07437): human CYP26A1
cytochrome P450 family 26 subfamily B (CYP26B, K12664): human CYP26B1
cytochrome P450 family 26 subfamily C (CYP26C, K12665): human CYP26C1
cytochrome P450 family 2 subfamily A6 (CYP2A6, K17683): human CYP2A6, CYP2A7
cytochrome P450 family 3 subfamily A4 (CYP3A4, K17689): human CYP3A4
cytochrome P450 family 3 subfamily A5 (CYP3A5, K17690): human CYP3A5
cytochrome P450 family 3 subfamily A7 (CYP3A7, K17691): human CYP3A7-CYP3A51P, CYP3A7
cytochrome P450 family 2 subfamily B6 (CYP2B6, K17709): human CYP2B6
cytochrome P450 family 2 subfamily C8 (CYP2C8, K17718): human CYP2C8
cytochrome P450 family 2 subfamily C9 (CYP2C9, K17719): human CYP2C9
cytochrome P450 family 2 subfamily C18 (CYP2C18, K17720): human CYP2C18

## Comment
CYP1A1, CYP2A6, CYP2B6, CYP2C8/9/18, CYP3A4/5/7, CYP26, CYP4A11
